# DES
Organism: Homo sapiens
Identifier: P17661
Protein name: Desmin

Regulation collected from pathway and interaction resources:
AURKB (Aurora kinase B) activates (majority of sources) or inhibits DES [BioGRID, HPRD, NCI-PID, PhosphoNetworks, PhosphoPoint, PhosphoSite, RLIMS-P, SIGNOR, SPIKE, Wang, dbPTM, iPTMnet, phosphoELM; PMID 12686604, 10574968, 15630414]
CDK1 (Cyclin-dependent kinase 1) inhibits DES [NetworKIN, REACH, SIGNOR, Sparser, iPTMnet; PMID 17570479, 27565725, 32042098]
GSK3A (Glycogen synthase kinase-3 alpha) acts on DES [PhosphoSite; PMID 19764811, 24413773, 29483093]
ROCK1 (Rho-associated protein kinase 1) inhibits DES [HPRD, HPRD-phos, PhosphoPoint, PhosphoSite, SIGNOR, iPTMnet, phosphoELM; PMID 10574968, 12686604]
ROCK2 (Rho-associated protein kinase 2) acts on DES [HPRD, PhosphoPoint, PhosphoSite, phosphoELM; PMID 10574968, 12686604]
GSK3B (Glycogen synthase kinase-3 beta) acts on DES [NetworKIN, PhosphoSite; PMID 17570479]
Signalling regulators without a cited paper, each activates DES: GRK1 [Wang]
Signalling regulators without a cited paper, each acts on DES: PRKACA [HPRD, PhosphoSite, iPTMnet, phosphoELM]
MYOD1 (Myoblast determination protein 1) activates (majority of sources) or inhibits DES [ExTRI, GEREDB, HOCOMOCO, PAZAR, Pavlidis2021, SIGNOR, DoRothEA confidence C; PMID 17950683, 25653159, 8062833, 8276797, 8382796, 9497371, 9502427, 9571041]
MYOG (Myogenin) induces transcription of DES [ExTRI, GEREDB, Pavlidis2021, SIGNOR; PMID 25653159, 8062833, 8276797, 8382796, 9502427]
MEF2C (Myocyte-specific enhancer factor 2C) induces transcription of DES [ExTRI, Pavlidis2021; PMID 8062833, 8626009]
MYF5 (Myogenic factor 5) induces transcription of DES [ExTRI, Pavlidis2021, SIGNOR; PMID 8062833, 8382796]
MYF6 (Myogenic factor 6) induces transcription of DES [ExTRI, Pavlidis2021, SIGNOR; PMID 8062833, 8382796]
AR (Androgen receptor) regulates transcription of DES [HTRIdb; PMID 20610535]
ELF4 (ETS-related transcription factor Elf-4) regulates transcription of DES [ORegAnno; PMID 15933209]
MEF2D (Myocyte-specific enhancer factor 2D) induces transcription of DES [SIGNOR; PMID 25653159]
MEFV (Pyrin) regulates transcription of DES [ORegAnno; PMID 15933209]
TBP (TATA-box-binding protein) regulates transcription of DES [JASPAR, PAZAR, DoRothEA confidence C; PMID 9571041]
TRIM16 (E3 ubiquitin-protein ligase TRIM16) represses transcription of DES [TRRUST; PMID 22009481]
Phosphorylation at Ser12 by AURKB [HPRD, KEA, NCI-PID, PhosphoNetworks, PhosphoSite, SIGNOR, dbPTM, phosphoELM; PMID 12686604]; ROCK1 [HPRD, PhosphoSite, phosphoELM]; PRKACA [HPRD, PhosphoSite, phosphoELM]
Phosphorylation at Thr17 by AURKB [HPRD, KEA, PhosphoNetworks, PhosphoSite, SIGNOR, dbPTM, phosphoELM; PMID 10574968, 12686604]; ROCK1 [HPRD, KEA, PhosphoSite, SIGNOR, phosphoELM; PMID 10574968, 12686604]; ROCK2 [HPRD, KEA, PhosphoSite, phosphoELM; PMID 10574968, 12686604]; PRKACA [HPRD, PhosphoSite, phosphoELM]
Phosphorylation at Ser28 by GSK3B [PhosphoSite]; GSK3A [PhosphoSite]
Phosphorylation at Ser31 by CDK1 [SIGNOR, Sparser; PMID 27565725, 32042098]
Phosphorylation at Ser32 by GSK3B [PhosphoSite]; GSK3A [PhosphoSite]
Phosphorylation at Ser60 by AURKB [HPRD, KEA, NCI-PID, PhosphoNetworks, PhosphoSite, RLIMS-P, SIGNOR, dbPTM, phosphoELM; PMID 12686604]; ROCK1 [HPRD, PhosphoSite, phosphoELM]
Phosphorylation at Thr76 by ROCK1 [HPRD, KEA, PhosphoSite, SIGNOR, phosphoELM; PMID 10574968]; ROCK2 [HPRD, KEA, PhosphoSite, phosphoELM; PMID 10574968]; PRKACA [HPRD, PhosphoSite, phosphoELM]
Phosphorylation at Thr77 by ROCK1 [HPRD, KEA, PhosphoSite, SIGNOR, phosphoELM; PMID 10574968]; ROCK2 [HPRD, KEA, PhosphoSite, phosphoELM; PMID 10574968]
Binding partners, no direction known: DES [HINT, HuRI, IntAct; PMID 21135508, 32296183]; DSP [HPRD, Lit-BM-17; PMID 9261168]; EHHADH [HuRI, IntAct; PMID 25416956, 32296183]; GFAP [HINT, HuRI, IntAct; PMID 33961781, 32296183, 32814053]; MLH1 [IntAct, Lit-BM-17; PMID 20706999]; NEFL [HINT, HuRI, IntAct; PMID 26871637, 33961781, 27107012, 32296183]; PLEKHA5 [SPIKE; PMID 20936779]; PPP1R18 [HuRI, IntAct; PMID 25416956, 32296183]; PRPH [HINT, HuRI, IntAct; PMID 33961781, 32296183, 32814053]; SYNC [HINT, HPRD, Lit-BM-17; PMID 11694502, 33961781]; SYNM [BioGRID, HINT, HPRD; PMID 11353857, 33961781]

Intercellular roles and location: ecm, intracellular, plasma membrane